DTTP biosynthesis in Gluconobacter oxydans (strain 621H) (Gluconobacter suboxydans)

Class: Pyrimidine metabolism

Member: Flavin-dependent thymidylate synthase, gene thyX (GOX1427), UniProt Q5FR18, EC 2.1.1.148
  dUMP + (6R)-5,10-methylene-5,6,7,8-tetrahydrofolate + NADPH + H(+) = dTMP + (6S)-5,6,7,8-tetrahydrofolate + NADP(+) [RHEA:29043]
  Cofactors: FAD
  Function: Catalyzes the reductive methylation of 2'-deoxyuridine-5'-monophosphate (dUMP) to 2'-deoxythymidine-5'-monophosphate (dTMP) while utilizing 5,10-methylenetetrahydrofolate (mTHF) as the methyl donor, and NADPH and FADH(2) as the reductant.
  Evidence for the pathway: by sequence model
